RIX1 (SGD:S000001240)
GO-CAM causal activity model. Organism: Saccharomyces cerevisiae S288C.

Annotated activities:
- RIX1 has chromatin binding [direct assay: PMID 22421151]
- RIX1 acts in rRNA processing [mutant phenotype: PMID 14759368]
- RIX1 acts in regulation of DNA-templated DNA replication initiation [mutant phenotype: PMID 22421151]
- RIX1 acts in pre-replicative complex assembly involved in nuclear cell cycle DNA replication [mutant phenotype: PMID 22421151]
- RIX1 acts in ribosomal large subunit assembly [mutant phenotype: PMID 15528184]
Other statements:
- RIX1 (located in cytosol) [direct assay: PMID 22932476]
- RIX1 (located in nucleoplasm) [direct assay: PMID 15528184]
- RIX1 (located in nucleus) [high throughput direct assay: PMID 14690591]
- RIX1 (part of rixosome complex) [direct assay: PMID 14759368]